HOXA4: pathway-derived functional interactions
Reactome functional interaction network. Organism: Homo sapiens.

HOXA4 acts on [expression control] TH.
HOXA4 is acted on by [expression control] CEBPB, MAX, TAL1, TCF12, TFAP2A, TFAP2C.